Regulon: UGA33 regulon
Species: Candida albicans SC5314
Database: YEASTRACT+
Systematic name: CR_09200C_A
Product: Uga33p
Targets: 135 genes: 0 with DNA binding evidence, 135 with expression evidence, 0 with both
Sign: positive means that the factor raises the gene's expression

Microarray analysis - WT vs TF Deletion (indirect evidence; PMID 22359502). Strain DAY185. Condition: Grown from overnight YPD cultures and inoculated into 50 ml Spider medium at OD 0.2 for 8 hours at 37°C with 220-rpm agitation. Transcription factor gene deletion. Genes negatively regulated (17):
ALS4, C6_04420W_A, CNB1, CSA2, HOG1, HTA2, KGD1, MAE1, PGA14, PGA33, PGA53, PGA56, PGA7, RBT5, TRR1, TRX1, TUP1

Microarray analysis - wt vs TF mutant (indirect evidence; PMID 22359502). Strain SC5314. Condition: Spider medium. Genes positively regulated (12):
C4_01340W_A, CRH12, CR_10310W_A, IFF5, MDR1, PGA10, PGA37, PGA39, PGA44, PGA46, RME1, SCW4

Microarray analysis - wt vs TF mutant (indirect evidence; PMID 22359502). Strain SC5314. Condition: Spider medium. Genes negatively regulated (1):
PGA19

Microarray analysis - WT vs TF Deletion (indirect evidence; PMID 22359502). Strain DAY185. Condition: Grown from overnight YPD cultures and inoculated into 50 ml Spider medium at OD 0.2 for 8 hours at 37°C with 220-rpm agitation. Transcription factor gene deletion. Genes positively regulated (105):
ACE2, ADH1, ADH5, ALS3, ARG81, ASH1, BCR1, ZRT3, C2_08990C_A, C4_00680W_A, C6_02200C_A, C6_03370W_A, C7_04320W_A, CHS1, CHT1, CHT2, CHT3, CPH1, CPH2, CRH11, CR_08260C_A, DFG5, EAP1, ECE1, ECM33,
ECM331, EFG1, ENG1, ERG1, ERG11, ERG3, EXG2, FAV2, FLO8, GCA1, GCA2, GNP1, HGT12, HGT6, HWP1, HWP2, HYR1, HYR3, IFE2, IFF3, IFF4, IFF6, IRE1, KIP4, PBR1,
PGA11, PGA12, PGA13, PGA15, PGA16, PGA17, PGA18, PGA22, PGA23, PGA25, PGA28, PGA30, PGA31, PGA32, PGA34, PGA38, PGA42, PGA49, PGA50, PGA54, PGA58, PGA60, PGA61, PHR1, PIR1,
PLB3, QDR1, RBD1, RBR1, RBR3, RBT1, RFG1, RNR22, SAP1, SAP2, SAP3, SAP4, SAP5, SAP6, SAP8, SCW11, SGA1, SMF3, SOD5, SOD6, SPR1, SUN41, UCF1, UEC1, UME6,
UPC2, UTR2, XYL2, YAK1, ZFU2
